Compound: 2-Deoxy-5-keto-D-gluconic acid 6-phosphate
KEGG compound C06893
Also called: 6-Phospho-5-dehydro-2-deoxy-D-gluconate; DKHP

Properties:
* Formula: C6H11O9P
* Exact mass: 258.0141
* Mol weight: 258.12

Reactions:
* 2-Deoxy-5-keto-D-gluconic acid 6-phosphate <=> 3-Oxopropanoate + Glycerone phosphate (R05378, EC 4.1.2.29)
* 2-Deoxy-5-keto-D-gluconic acid + ATP <=> 2-Deoxy-5-keto-D-gluconic acid 6-phosphate + ADP (R05661, EC 2.7.1.92)

Pathways:
* Inositol phosphate metabolism (map00562)
* Metabolic pathways (map01100)
* Microbial metabolism in diverse environments (map01120)

Cross-references:
* PubChem: 9110
* ChEBI: 16925
* J-GLOBAL: J2.584.516A
